Proposed model for mitohormesis in response to reduced insulin/IGF1-signaling.A
Alternative mitochondrial fuel extends lifespan. Elizabeth A. Schroeder, et al. Cell Metab. ;15(4):417-418. PMC3432500, Figure 1

Proposed model for mitohormesis in response to reduced insulin/IGF1-signaling.A. In C. elegans and mice (MEFs), impaired insulin/IGF1-signaling reduces glucose uptake, ultimately increasing the cellular AMP/ATP ratio. This energy-stress signal activates AMP kinase, which engages a transcriptional “metabolic shift program” that includes induction of mitochondrial proline oxidase. This shift in metabolism generates mitochondrial ROS that initiate an adaptive ROSsignaling pathway. B. The adaptive mitochondrial ROS signal, through PMK-1 (p38) and SKN-1 (NRF2), activates a protective transcriptional “stress response program.” This involves increased expression of SOD and catalase (CAT), which detoxify ROS and improve cellular stress resistance to ultimately help to extend C. elegans lifespan.

Text mining of the figure suggests these Caenorhabditis elegans genes: daf-2, pmk-1, skn-1
